Reactions with no subsystem in an organism that the file does not name (part 3 of 8)
Subsystem of OptFlux repository model EctoGEM-1.0, a genome-scale metabolic model of an organism that the file does not name. It holds 1866 reactions.

- metacyc:GTP + metacyc:PYRUVATE ⇌ metacyc:GDP + metacyc:PHOSPHO-ENOL-PYRUVATE + metacyc:PROTON in the cell. metacyc:RXN-14117, no gene assigned.
- metacyc:PHYTYL-PYROPHOSPHATE + metacyc:PROTON + metacyc:HOMOGENTISATE → metacyc:PPI + metacyc:MPBQ + metacyc:CARBON-DIOXIDE in the cell. metacyc:RXN-2541, no gene assigned.
- metacyc:BCAA-dehydrogenase-lipoyl + metacyc:PROTON + metacyc:2-KETO-ISOVALERATE ⇌ metacyc:CARBON-DIOXIDE + metacyc:BCAA-dehydrogenase-2MP-DH-lipoyl in the cell. metacyc:1.2.4.4-RXN, no gene assigned.
- metacyc:Oxidized-ferredoxins + metacyc:PYRUVATE + metacyc:CO-A ⇌ metacyc:PROTON + metacyc:ACETYL-COA + metacyc:CARBON-DIOXIDE + metacyc:Reduced-ferredoxins in the cell. metacyc:PYRUFLAVREDUCT-RXN, no gene assigned.
- metacyc:MALONYL-ACP + metacyc:ACYL-ACP ⇌ metacyc:B-KETOACYL-ACP + metacyc:CARBON-DIOXIDE + metacyc:ACP in the cell. metacyc:2.3.1.41-RXN, no gene assigned.
- metacyc:BCAA-dehydrogenase-lipoyl + metacyc:2-KETO-3-METHYL-VALERATE ⇌ metacyc:BCAA-dehydrogenase-2MB-DH-lipoyl + metacyc:CARBON-DIOXIDE in the cell. metacyc:METHYLVALERATE-RXN, no gene assigned.
- metacyc:MALONYL-ACP + metacyc:CPD-9965 ⇌ metacyc:3-oxo-behenoyl-ACPs + metacyc:CO-A + metacyc:CARBON-DIOXIDE in the cell. metacyc:RXN1G-460, no gene assigned.
- metacyc:CPD1G-277 + metacyc:CARBON-DIOXIDE → metacyc:PROTON + metacyc:CPD1G-332 in the cell. metacyc:RXN1G-4355, no gene assigned.
- metacyc:CPD-4141 + 2 metacyc:PROTON → metacyc:CPD-8134 in the cell. metacyc:RXN-8353, no gene assigned.
- metacyc:GLT + metacyc:NADPH + metacyc:PROTON + metacyc:ATP → metacyc:ADP + metacyc:NADP + metacyc:Pi + metacyc:L-GLUTAMATE_GAMMA-SEMIALDEHYDE in the cell. metacyc:PROLINE-MULTI, no gene assigned.
- metacyc:INOSINE + metacyc:Pi ⇌ metacyc:HYPOXANTHINE + metacyc:RIBOSE-1P in the cell. metacyc:INOPHOSPHOR-RXN, no gene assigned.
- metacyc:HYPOXANTHINE + metacyc:NAD + metacyc:WATER → metacyc:PROTON + metacyc:NADH + metacyc:XANTHINE in the cell. metacyc:RXN-7682, no gene assigned.
- metacyc:NAD + metacyc:XANTHINE + metacyc:WATER ⇌ metacyc:URATE + metacyc:PROTON + metacyc:NADH in the cell. metacyc:RXN0-901, no gene assigned.
- 2 metacyc:NADP + 2 metacyc:PROTON + 4 metacyc:E- → 2 metacyc:NADPH in the cell. metacyc:RXN-924, no gene assigned.
- metacyc:TETRADEHYDROACYL-COA + metacyc:NADPH → metacyc:NADP + metacyc:Trans-3-enoyl-CoAs in the cell. metacyc:RXN-12521, no gene assigned.
- metacyc:NADP + metacyc:CPD-2961 → metacyc:RIBULOSE-5P + metacyc:NADPH + metacyc:CARBON-DIOXIDE in the cell. metacyc:RXN-9952, no gene assigned.
- metacyc:131-OXO-MAGNESIUM-PROTOPORPHYRIN-IX-13-M + metacyc:OXYGEN-MOLECULE + metacyc:NADPH → metacyc:DIVINYL-PROTOCHLOROPHYLLIDE-A + 2 metacyc:WATER + metacyc:NADP in the cell. metacyc:RXN-5284, no gene assigned.
- metacyc:CPD-8978 + metacyc:WATER → metacyc:Pi + metacyc:ETOH in the cell. metacyc:RXN-8748, no gene assigned.
- metacyc:ATP + metacyc:CA+2 + metacyc:WATER ⇌ metacyc:PROTON + metacyc:ADP + metacyc:Pi + metacyc:CA+2 in the cell. metacyc:3.6.3.8-RXN, no gene assigned.
- metacyc:CPD0-1905 + 2 metacyc:WATER ⇌ metacyc:CPD-12365 + 2 metacyc:PROTON + 2 metacyc:Pi in the cell. metacyc:RXN-14205, no gene assigned.
- metacyc:CU+2 + metacyc:WATER + metacyc:ATP ⇌ metacyc:ADP + metacyc:PROTON + metacyc:CU+2 + metacyc:Pi in the cell. metacyc:3.6.3.4-RXN, no gene assigned.
- metacyc:PAPS + metacyc:WATER ⇌ metacyc:APS + metacyc:Pi in the cell. metacyc:R163-RXN, no gene assigned.
- metacyc:DGMP + metacyc:WATER ⇌ metacyc:Pi + metacyc:DEOXYGUANOSINE in the cell. metacyc:RXN-14142, no gene assigned.
- metacyc:ATP + metacyc:GLT + metacyc:AMMONIA ⇌ metacyc:ADP + metacyc:GLN + metacyc:Pi in the cell. metacyc:GLUTAMINESYN-RXN, no gene assigned.
- metacyc:2-PG + metacyc:WATER ⇌ metacyc:Pi + metacyc:GLYCERATE in the cell. metacyc:PHOSPHOGLYCERATE-PHOSPHATASE-RXN, no gene assigned.
- metacyc:ATP + metacyc:Double-Stranded-DNAs ⇌ metacyc:ADP + metacyc:Pi + metacyc:Negatively-super-coiled-DNAs in the cell. metacyc:5.99.1.3-RXN, no gene assigned.
- metacyc:Negatively-super-coiled-DNAs ⇌ metacyc:Relaxed-DNAs in the cell. metacyc:5.99.1.2-RXN, no gene assigned.
- metacyc:L-ORNITHINE + metacyc:CARBAMOYL-P ⇌ metacyc:L-CITRULLINE + metacyc:Pi + metacyc:PROTON in the cell. metacyc:RXN-13482, no gene assigned.
- metacyc:Pi + metacyc:ssRNAs ⇌ metacyc:ssRNAs + metacyc:Nucleoside-Diphosphates in the cell. metacyc:2.7.7.8-RXN, no gene assigned.
- metacyc:RNASE-G-DEGRADATION-SUBSTRATE-MRNA ⇌ 2 metacyc:ssRNAs in the cell. metacyc:RXN0-6523, no gene assigned.
- metacyc:Nucleoside-Diphosphates + metacyc:ATP → metacyc:Nucleoside-Triphosphates + metacyc:ADP in the cell. metacyc:NUCLEOSIDE-DIP-KIN-RXN, no gene assigned.
- metacyc:ATP + metacyc:G3P ⇌ metacyc:ADP + metacyc:DPG in the cell. metacyc:PHOSGLYPHOS-RXN, no gene assigned.
- metacyc:NADPH + metacyc:DPG + metacyc:PROTON → metacyc:GAP + metacyc:NADP + metacyc:Pi in the cell. metacyc:1.2.1.13-RXN, no gene assigned.
- metacyc:Detyrosinated-alpha--tubulins + metacyc:ATP + metacyc:TYR ⇌ metacyc:ADP + metacyc:Alpha-tubulins + metacyc:Pi in the cell. metacyc:6.3.2.25-RXN, no gene assigned.
- metacyc:Protein-Phosphothreonines + metacyc:WATER ⇌ metacyc:Pi + metacyc:Proteins-L-Threonines in the cell. metacyc:RXN-9921, no gene assigned.
- metacyc:Protein-Phosphoserines + metacyc:WATER ⇌ metacyc:Protein-L-serines + metacyc:Pi in the cell. metacyc:RXN-9920, no gene assigned.
- metacyc:Protein-L-serines ⇌ metacyc:Protein-D-serines in the cell. metacyc:5.1.1.16-RXN, no gene assigned.
- metacyc:ATP + metacyc:RIBULOSE-5P ⇌ metacyc:ADP + metacyc:D-RIBULOSE-15-P2 + metacyc:PROTON in the cell. metacyc:PHOSPHORIBULOKINASE-RXN, no gene assigned.
- metacyc:IMP + metacyc:NAD + metacyc:WATER ⇌ metacyc:XANTHOSINE-5-PHOSPHATE + metacyc:NADH + metacyc:PROTON in the cell. metacyc:IMP-DEHYDROG-RXN, no gene assigned.
- metacyc:RIBOFLAVIN + metacyc:NADPH + 2 metacyc:PROTON → metacyc:CPD-316 + metacyc:NADP in the cell. metacyc:NADPH-DEHYDROGENASE-FLAVIN-RXN, no gene assigned.
- metacyc:PHYTYL-PYROPHOSPHATE + 3 metacyc:NADP ⇌ metacyc:GERANYLGERANYL-PP + 3 metacyc:NADPH + 3 metacyc:PROTON in the cell. metacyc:RXN-10625, no gene assigned.
- 5 metacyc:PROTON + metacyc:CPD-1302 + metacyc:SELENOHOMOCYSTEINE → metacyc:CPD-1301 + metacyc:SELENOMETHIONINE in the cell. metacyc:RXN-12730, no gene assigned.
- metacyc:HOMO-CYS + 4 metacyc:PROTON + metacyc:CPD-1302 ⇌ metacyc:MET + metacyc:CPD-1301 in the cell. metacyc:HOMOCYSMET-RXN, no gene assigned.
- metacyc:Sulfurated-Sulfur-Acceptors + 2 metacyc:S-ADENOSYLMETHIONINE + metacyc:N-6-ISOPENTYL-ADENOSINE-37-TRNA ⇌ metacyc:Unsulfurated-Sulfur-Acceptors + metacyc:MET + metacyc:CH33ADO + metacyc:PROTON + metacyc:ADENOSYL-HOMO-CYS + metacyc:2-METHYLTHIO-N-6-ISOPENTYL-ADENOSINE-37- in the cell. metacyc:RXN0-5063, no gene assigned.
- metacyc:CPD-15 + metacyc:WATER ⇌ metacyc:PROTON + metacyc:CL- + metacyc:245-DNOL in the cell. metacyc:LINB1-RXN, no gene assigned.
- metacyc:WATER + metacyc:245-DNOL → metacyc:PROTON + metacyc:CL- + metacyc:25-DDOL in the cell. metacyc:LINB2-RXN, no gene assigned.
- metacyc:GLUTATHIONE + metacyc:1-CHLORO-24-DINITROBENZENE ⇌ metacyc:S-24-DINITROPHENYLGLUTATHIONE + metacyc:PROTON + metacyc:CL- in the cell. metacyc:GST-RXN, no gene assigned.
- metacyc:CPD-614 + metacyc:WATER ⇌ 2 metacyc:PROTON + metacyc:FORMALDEHYDE + metacyc:CL- + metacyc:BR- in the cell. metacyc:ALKYLHALIDASE-RXN, no gene assigned.
- metacyc:CPD-9898 + metacyc:PROTON → metacyc:CARBON-DIOXIDE + metacyc:CPD-9866 in the cell. metacyc:RXN-9284, no gene assigned.
- metacyc:OXYGEN-MOLECULE + metacyc:CPD-9866 + 2 metacyc:PROTON → metacyc:CPD-9870 + metacyc:WATER in the cell. metacyc:RXN-9241, no gene assigned.
- metacyc:DOPAMINE + metacyc:OXYGEN-MOLECULE + metacyc:WATER → metacyc:PROTON + metacyc:34-DIHYDROXYPHENYLACETALDEHYDE + metacyc:HYDROGEN-PEROXIDE + metacyc:AMMONIA in the cell. metacyc:RXN6666-4, no gene assigned.
- metacyc:Monocarboxylic-Acid-Amides + metacyc:WATER ⇌ metacyc:Monocarboxylates + metacyc:AMMONIA + metacyc:PROTON in the cell. metacyc:AMIDASE-RXN, no gene assigned.
- metacyc:L-CYSTATHIONINE + metacyc:WATER ⇌ metacyc:PYRUVATE + metacyc:PROTON + metacyc:AMMONIA + metacyc:HOMO-CYS in the cell. metacyc:CYSTATHIONINE-BETA-LYASE-RXN, no gene assigned.
- 2 metacyc:Oxidized-ferredoxins + metacyc:GLT + metacyc:WATER ⇌ 2 metacyc:Reduced-ferredoxins + 3 metacyc:PROTON + metacyc:2-KETOGLUTARATE + metacyc:AMMONIA in the cell. metacyc:RXN-12878, no gene assigned.
- metacyc:CPD-1828 + 4 metacyc:PROTON ⇌ metacyc:CPD-10585 in the cell. metacyc:RXN-9838, no gene assigned.
- metacyc:CPD-1828 + metacyc:CPD-10585 → metacyc:ALGINATE in the cell. metacyc:RXN-9839, no gene assigned.
- metacyc:ALGINATE + metacyc:CPD-1828 → metacyc:ALGINATE + metacyc:PROTON + metacyc:GDP in the cell. metacyc:ALGINATE-SYNTHASE-RXN, no gene assigned.
- metacyc:CTP + metacyc:PROTON + metacyc:2-C-METHYL-D-ERYTHRITOL-4-PHOSPHATE → metacyc:4-CYTIDINE-5-DIPHOSPHO-2-C + metacyc:PPI in the cell. metacyc:2.7.7.60-RXN, no gene assigned.
- metacyc:ATP + metacyc:4-CYTIDINE-5-DIPHOSPHO-2-C → metacyc:ADP + metacyc:2-PHOSPHO-4-CYTIDINE-5-DIPHOSPHO-2-C-MET + metacyc:PROTON in the cell. metacyc:2.7.1.148-RXN, no gene assigned.
- metacyc:S2O3 + metacyc:ACETYLSERINE ⇌ metacyc:SULFO-CYSTEINE + metacyc:ACET + metacyc:PROTON in the cell. metacyc:SULFOCYS-RXN, no gene assigned.
- metacyc:CPD-13524 + metacyc:NAD ⇌ metacyc:RETINAL + metacyc:NADH + metacyc:PROTON in the cell. metacyc:RETINOL-DEHYDROGENASE-RXN, no gene assigned.
- metacyc:DIVINYLCHLOROPHYLLIDE-A + metacyc:NADP ⇌ metacyc:DIVINYL-PROTOCHLOROPHYLLIDE-A + metacyc:PROTON + metacyc:NADPH in the cell. metacyc:RXN-5285, no gene assigned.
- metacyc:OXYGEN-MOLECULE + 2 metacyc:PROTON + metacyc:COPROPORPHYRINOGEN_III → metacyc:PROTOPORPHYRINOGEN + 2 metacyc:CARBON-DIOXIDE + 2 metacyc:WATER in the cell. metacyc:RXN0-1461, no gene assigned.
- metacyc:Beta-D-Galactosides + metacyc:WATER ⇌ metacyc:GALACTOSE + metacyc:Non-Galactosylated-Galactose-Acceptors in the cell. metacyc:3.2.1.23-RXN, no gene assigned.
- metacyc:GALACTOSE ⇌ metacyc:ALPHA-D-GALACTOSE in the cell. metacyc:ALDOSE1EPIM-RXN, no gene assigned.
- metacyc:MELIBIOSE + metacyc:WATER ⇌ metacyc:GLC + metacyc:ALPHA-D-GALACTOSE in the cell. metacyc:ALPHAGALACTOSID-RXN, no gene assigned.
- metacyc:CPD-11641 + metacyc:WATER ⇌ metacyc:GLC + metacyc:CPD-182 in the cell. metacyc:RXN-10769, no gene assigned.
- metacyc:GLC + metacyc:CPD-14553 ⇌ metacyc:UDP + metacyc:PROTON + metacyc:LACTOSE in the cell. metacyc:LACTOSE-SYNTHASE-RXN, no gene assigned.
- metacyc:NAD + metacyc:MANNITOL-1P ⇌ metacyc:FRUCTOSE-6P + metacyc:NADH + metacyc:PROTON in the cell. metacyc:MANNPDEHYDROG-RXN, no gene assigned.
- metacyc:GLYOX + metacyc:NADPH + metacyc:PROTON → metacyc:NADP + metacyc:GLYCOLLATE in the cell. metacyc:GLYOXYLATE-REDUCTASE-NADP+-RXN, no gene assigned.
- metacyc:OXYGEN-MOLECULE + metacyc:GLYCOLLATE → metacyc:HYDROGEN-PEROXIDE + metacyc:GLYOX in the cell. metacyc:RXN-969, no gene assigned.
- 2 metacyc:CPD-8653 + metacyc:HYDROGEN-PEROXIDE → metacyc:CPD-8890 + 2 metacyc:WATER + metacyc:CPD-8653 in the cell. metacyc:RXN-8635, no gene assigned.
- metacyc:GLYCOLALDEHYDE + metacyc:NAD + metacyc:WATER → metacyc:NADH + metacyc:GLYCOLLATE + 2 metacyc:PROTON in the cell. metacyc:GLYCOLALD-DEHYDROG-RXN, no gene assigned.
- metacyc:NAD + metacyc:GLYCOLLATE ⇌ metacyc:GLYOX + metacyc:PROTON + metacyc:NADH in the cell. metacyc:GLYCOLATE-REDUCTASE-RXN, no gene assigned.
- metacyc:OXYGEN-MOLECULE + metacyc:NADPH + metacyc:PROTON + metacyc:CPD-13029 → metacyc:CPD-13030 + metacyc:NADP + metacyc:WATER in the cell. metacyc:RXN-12067, no gene assigned.
- metacyc:GLN + metacyc:L-ASPARTATE + metacyc:WATER + metacyc:ATP → metacyc:AMP + metacyc:GLT + metacyc:PROTON + metacyc:PPI + metacyc:ASN in the cell. metacyc:ASNSYNB-RXN, no gene assigned.
- metacyc:4-AMINO-BUTYRALDEHYDE + metacyc:NADP + metacyc:WATER ⇌ 2 metacyc:PROTON + metacyc:NADPH + metacyc:4-AMINO-BUTYRATE in the cell. metacyc:RXN-14209, no gene assigned.
- 2 metacyc:CPD-13518 + 2 metacyc:OXYGEN-MOLECULE + metacyc:NADPH ⇌ metacyc:NADP + 2 metacyc:L-CITRULLINE + metacyc:PROTON + 2 metacyc:NITRIC-OXIDE + 2 metacyc:WATER in the cell. metacyc:RXN-13565, no gene assigned.
- metacyc:PHOSPHATIDYL-MYO-INOSITOL-45-BISPHOSPHA + metacyc:WATER → metacyc:DIACYLGLYCEROL + metacyc:INOSITOL-1-4-5-TRISPHOSPHATE + metacyc:PROTON in the cell. metacyc:3.1.4.11-RXN, no gene assigned.
- metacyc:S-ADENOSYLMETHIONINE + metacyc:CPD-12115 ⇌ metacyc:ADENOSYL-HOMO-CYS + metacyc:REDUCED-MENAQUINONE + metacyc:PROTON in the cell. metacyc:ADOMET-DMK-METHYLTRANSFER-RXN, no gene assigned.
- metacyc:SIROHYDROCHLORIN + metacyc:FE+2 ⇌ metacyc:SIROHEME + 2 metacyc:PROTON in the cell. metacyc:SIROHEME-FERROCHELAT-RXN, no gene assigned.
- metacyc:Pimeloyl-ACPs + metacyc:L-ALPHA-ALANINE + metacyc:PROTON → metacyc:CARBON-DIOXIDE + metacyc:ACP + metacyc:8-AMINO-7-OXONONANOATE in the cell. metacyc:RXN-11484, no gene assigned.
- metacyc:Palmitoyl-ACPs + metacyc:WATER ⇌ metacyc:ACP + metacyc:PROTON + metacyc:PALMITATE in the cell. metacyc:RXN-9549, no gene assigned.
- metacyc:MANNITOL + metacyc:NAD ⇌ metacyc:NADH + metacyc:FRU + metacyc:PROTON in the cell. metacyc:MANNITOL-2-DEHYDROGENASE-RXN, no gene assigned.
- metacyc:SORBITOL + metacyc:NAD ⇌ metacyc:NADH + metacyc:PROTON + metacyc:FRU in the cell. metacyc:RXN-7644, no gene assigned.
- metacyc:SER + metacyc:NADP ⇌ metacyc:NADPH + 2 metacyc:PROTON + metacyc:2-AMINOMALONATE-SEMIALDEHYDE in the cell. metacyc:RXN0-2201, no gene assigned.
- metacyc:ANDROST4ENE + metacyc:PROTON + metacyc:NADPH → metacyc:TESTOSTERONE + metacyc:NADP in the cell. metacyc:1.1.1.64-RXN, no gene assigned.
- metacyc:NAD + metacyc:NADPH ⇌ metacyc:NADP + metacyc:NADH in the cell. metacyc:PYRNUTRANSHYDROGEN-RXN, no gene assigned.
- metacyc:CPD-4101 + metacyc:OXYGEN-MOLECULE + metacyc:NADH + metacyc:FERRICYTOCHROME-B5 → metacyc:CPD-12907 + metacyc:FERROCYTOCHROME-B5 + metacyc:WATER + metacyc:NAD in the cell. metacyc:RXN-11930, no gene assigned.
- metacyc:ADENOSINE DIPHOSPHATE RIBOSE + metacyc:WATER → metacyc:AMP + metacyc:RIBOSE-5P + 2 metacyc:PROTON in the cell. metacyc:RXN0-1441, no gene assigned.
- metacyc:NADP + metacyc:2-C-METHYL-D-ERYTHRITOL-4-PHOSPHATE ⇌ metacyc:DEOXYXYLULOSE-5P + metacyc:NADPH + metacyc:PROTON in the cell. metacyc:DXPREDISOM-RXN, no gene assigned.
- metacyc:PROTON + metacyc:OROTIDINE-5-PHOSPHATE → metacyc:UMP + metacyc:CARBON-DIOXIDE in the cell. metacyc:OROTPDECARB-RXN, no gene assigned.
- metacyc:C3 + metacyc:CPD-9646 ⇌ metacyc:C4 + metacyc:UMP in the cell. metacyc:RXN-8975, no gene assigned.
- metacyc:URIDINE + metacyc:GTP ⇌ metacyc:UMP + metacyc:GDP + metacyc:PROTON in the cell. metacyc:URKI-RXN, no gene assigned.
- 2 metacyc:5-AMINO-LEVULINATE ⇌ metacyc:PROTON + 2 metacyc:WATER + metacyc:PORPHOBILINOGEN in the cell. metacyc:PORPHOBILSYNTH-RXN, no gene assigned.
- metacyc:CPD0-1905 + metacyc:WATER → metacyc:CPD-12365 + metacyc:PROTON + metacyc:PPI in the cell. metacyc:RXN-11396, no gene assigned.
- metacyc:S-2-Hydroxyacids1 + metacyc:OXYGEN-MOLECULE ⇌ metacyc:2-Oxo-carboxylates + metacyc:HYDROGEN-PEROXIDE + metacyc:PROTON in the cell. metacyc:S-2-HYDROXY-ACID-OXIDASE-RXN, no gene assigned.
- 2 metacyc:GLUTATHIONE + metacyc:HYDROGEN-PEROXIDE → 2 metacyc:WATER + metacyc:OXIDIZED-GLUTATHIONE in the cell. metacyc:GLUTATHIONE-PEROXIDASE-RXN, no gene assigned.
- metacyc:NADPH + metacyc:PROTON + metacyc:OXIDIZED-GLUTATHIONE → 2 metacyc:GLUTATHIONE + metacyc:NADP in the cell. metacyc:GLUTATHIONE-REDUCT-NADPH-RXN, no gene assigned.
- metacyc:GAP + metacyc:NADP + metacyc:WATER → metacyc:NADPH + metacyc:G3P + 2 metacyc:PROTON in the cell. metacyc:1.2.1.9-RXN, no gene assigned.
- metacyc:PROTON + metacyc:CPD-5821 → metacyc:CARBON-DIOXIDE + metacyc:S-ALLANTOIN in the cell. metacyc:RXN-6201, no gene assigned.
- metacyc:WATER + metacyc:S-ALLANTOIN → metacyc:ALLANTOATE + metacyc:PROTON in the cell. metacyc:ALLANTOINASE-RXN, no gene assigned.
- metacyc:CPD-13030 + metacyc:PROTON → metacyc:CPD-13031 + metacyc:CARBON-DIOXIDE + metacyc:WATER in the cell. metacyc:RXN-12068, no gene assigned.
- metacyc:WATER + metacyc:3-BETA-D-GLUCOSYLGLUCOSE ⇌ 2 metacyc:ALPHA-GLUCOSE in the cell. metacyc:RXN0-5395, no gene assigned.
- metacyc:WATER + metacyc:1-3-beta-D-Glucans ⇌ metacyc:1-3-beta-D-Glucans + metacyc:ALPHA-GLUCOSE in the cell. metacyc:3.2.1.58-RXN, no gene assigned.
- metacyc:WATER + metacyc:1-3-beta-D-Glucans ⇌ metacyc:GLC + metacyc:1-3-beta-D-Glucans in the cell. metacyc:3.2.1.39-RXN, no gene assigned.
- metacyc:UDP-GLUCOSE + metacyc:1-3-beta-D-Glucans ⇌ metacyc:UDP + metacyc:1-3-beta-D-Glucans in the cell. metacyc:13-BETA-GLUCAN-SYNTHASE-RXN, no gene assigned.
- metacyc:UDP-GLUCOSE + metacyc:CELLULOSE ⇌ metacyc:CELLULOSE + metacyc:UDP in the cell. metacyc:CELLULOSE-SYNTHASE-UDP-FORMING-RXN, no gene assigned.
- metacyc:WATER + metacyc:CELLULOSE → metacyc:Cellodextrins in the cell. metacyc:RXN-2043, no gene assigned.
- metacyc:UDP + metacyc:ATP → metacyc:ADP + metacyc:UTP in the cell. metacyc:UDPKIN-RXN, no gene assigned.
- metacyc:CMP + metacyc:ATP ⇌ metacyc:CDP + metacyc:ADP in the cell. metacyc:RXN-11832, no gene assigned.
- metacyc:ALPHA-GLC-6-P + metacyc:ADP-D-GLUCOSE ⇌ metacyc:ADP + metacyc:TREHALOSE-6P + metacyc:PROTON in the cell. metacyc:RXN-761, no gene assigned.
- metacyc:DEHYDROSPHINGANINE + metacyc:NADPH + metacyc:PROTON → metacyc:CPD-13612 + metacyc:NADP in the cell. metacyc:3-DEHYDROSPHINGANINE-REDUCTASE-RXN, no gene assigned.
- metacyc:NADP + metacyc:WATER + metacyc:SUCC-S-ALD → metacyc:SUC + metacyc:NADPH + 2 metacyc:PROTON in the cell. metacyc:SUCCSEMIALDDEHYDROG-RXN, no gene assigned.
- metacyc:CPD-5727 + metacyc:WATER ⇌ metacyc:PROTON + metacyc:FORMYL-THF-GLU-N in the cell. metacyc:RXN-6282, no gene assigned.
- metacyc:TYR + metacyc:PROTON → metacyc:TYRAMINE + metacyc:CARBON-DIOXIDE in the cell. metacyc:TYROSINE-DECARBOXYLASE-RXN, no gene assigned.
- metacyc:OXYGEN-MOLECULE + metacyc:WATER + metacyc:TYRAMINE → metacyc:HYDRPHENYLAC-CPD + metacyc:AMMONIUM + metacyc:HYDROGEN-PEROXIDE in the cell. metacyc:RXN-5821, no gene assigned.
- 2 metacyc:Sulfhydryls + metacyc:OXYGEN-MOLECULE ⇌ metacyc:CPD-8529 + metacyc:HYDROGEN-PEROXIDE in the cell. metacyc:THIOL-OXIDASE-RXN, no gene assigned.
- metacyc:Donor-H2 + metacyc:HYDROGEN-PEROXIDE → metacyc:Acceptor + 2 metacyc:WATER in the cell. metacyc:RXN-12120, no gene assigned.
- metacyc:ATP + metacyc:SE-2 + metacyc:WATER → metacyc:AMP + metacyc:Pi + metacyc:SEPO3 in the cell. metacyc:2.7.9.3-RXN, no gene assigned.
- metacyc:O-phospho-L-seryl-tRNASecs + metacyc:SEPO3 → metacyc:Charged-SEC-tRNAs + metacyc:PPI + metacyc:WATER in the cell. metacyc:RXN-10039, no gene assigned.
- metacyc:Beta-Lactams + metacyc:WATER → metacyc:CPD-8550 in the cell. metacyc:BETA-LACTAMASE-RXN, no gene assigned.
- metacyc:4-AMINO-BUTYRALDEHYDE ⇌ metacyc:CPD-6124 + metacyc:WATER in the cell. metacyc:RXN-6423, no gene assigned.
- metacyc:PHOSPHORIBOSYL-ATP + metacyc:WATER → metacyc:PHOSPHORIBOSYL-AMP + metacyc:PROTON + metacyc:PPI in the cell. metacyc:HISTPRATPHYD-RXN, no gene assigned.
- metacyc:NADPH + metacyc:PROTON + metacyc:CPD-13754 → metacyc:NADP + metacyc:CPD-13755 in the cell. metacyc:RXN-12747, no gene assigned.
- 2 metacyc:OXYGEN-MOLECULE + 2 metacyc:NADPH + 3 metacyc:PROTON + metacyc:CHLOROPHYLLIDE-A ⇌ metacyc:CPD-7014 + 3 metacyc:WATER + 2 metacyc:NADP in the cell. metacyc:RXN-13398, no gene assigned.
- metacyc:1-L-MYO-INOSITOL-1-P + metacyc:WATER → metacyc:MYO-INOSITOL + metacyc:Pi in the cell. metacyc:MYO-INOSITOL-1OR-4-MONOPHOSPHATASE-RXN, no gene assigned.
- metacyc:MYO-INOSITOL + metacyc:NAD → metacyc:CPD-365 + metacyc:NADH + metacyc:PROTON in the cell. metacyc:MYO-INOSITOL-2-DEHYDROGENASE-RXN, no gene assigned.
- 4 metacyc:PROTON → 4 metacyc:PROTON in the cell. metacyc:RXN-13519, no gene assigned.
- metacyc:Methyl-Jasmonates + metacyc:WATER ⇌ metacyc:Jasmonic-Acids + metacyc:PROTON + metacyc:METOH in the cell. metacyc:RXN-10767, no gene assigned.
- metacyc:PROTON + metacyc:WATER + metacyc:CPD-597 → metacyc:CARBON-DIOXIDE + metacyc:PUTRESCINE + metacyc:AMMONIA in the cell. metacyc:N-CARBAMOYLPUTRESCINE-AMIDASE-RXN, no gene assigned.
- metacyc:AGMATHINE + metacyc:WATER ⇌ metacyc:PUTRESCINE + metacyc:UREA in the cell. metacyc:AGMATIN-RXN, no gene assigned.
- metacyc:ARG + metacyc:WATER ⇌ metacyc:L-ORNITHINE + metacyc:UREA in the cell. metacyc:ARGINASE-RXN, no gene assigned.
- metacyc:L-ORNITHINE + metacyc:PROTON → metacyc:PUTRESCINE + metacyc:CARBON-DIOXIDE in the cell. metacyc:ORNDECARBOX-RXN, no gene assigned.
- metacyc:PUTRESCINE + metacyc:S-ADENOSYLMETHIONINAMINE ⇌ metacyc:SPERMIDINE + metacyc:PROTON + metacyc:5-METHYLTHIOADENOSINE in the cell. metacyc:SPERMIDINESYN-RXN, no gene assigned.
- metacyc:NADPH + metacyc:PROTON + metacyc:CPD-14443 → metacyc:NADP + metacyc:WATER + metacyc:DELTA1-PIPERIDEINE-2-6-DICARBOXYLATE in the cell. metacyc:RXN-14014, no gene assigned.
- metacyc:WATER + metacyc:DELTA1-PIPERIDEINE-2-6-DICARBOXYLATE + metacyc:PROTON → metacyc:L-ALPHA-AMINO-EPSILON-KETO-PIMELATE in the cell. metacyc:RXN-4821, no gene assigned.
- metacyc:PROTON + metacyc:GLT + metacyc:DELTA1-PIPERIDEINE-2-6-DICARBOXYLATE + metacyc:WATER → metacyc:2-KETOGLUTARATE + metacyc:LL-DIAMINOPIMELATE in the cell. metacyc:RXN-7737, no gene assigned.
- metacyc:LL-DIAMINOPIMELATE ⇌ metacyc:MESO-DIAMINOPIMELATE in the cell. metacyc:DIAMINOPIMEPIM-RXN, no gene assigned.
- metacyc:PHE + metacyc:2-KETOGLUTARATE → metacyc:GLT + metacyc:PHENYL-PYRUVATE in the cell. metacyc:RXN-10814, no gene assigned.
- metacyc:OXYGEN-MOLECULE + metacyc:PHENYL-PYRUVATE → metacyc:CARBON-DIOXIDE + metacyc:CPD-11495 in the cell. metacyc:RXN-10815, no gene assigned.
- metacyc:GLT + metacyc:PHENYL-PYRUVATE ⇌ metacyc:PHE + metacyc:2-KETOGLUTARATE in the cell. metacyc:PHEAMINOTRANS-RXN, no gene assigned.
- metacyc:ILE + metacyc:2-KETOGLUTARATE ⇌ metacyc:GLT + metacyc:2-KETO-3-METHYL-VALERATE in the cell. metacyc:BRANCHED-CHAINAMINOTRANSFERILEU-RXN, no gene assigned.
- metacyc:ATP + metacyc:GLT + metacyc:THF-GLU-N → metacyc:THF-GLU-N + metacyc:ADP + metacyc:Pi in the cell. metacyc:FOLYLPOLYGLUTAMATESYNTH-RXN, no gene assigned.
- metacyc:Protein-Tyrosines + metacyc:ATP ⇌ metacyc:Protein-tyrosine-phosphates + metacyc:ADP + metacyc:PROTON in the cell. metacyc:2.7.10.2-RXN, no gene assigned.
- metacyc:PROTON + metacyc:NADH + metacyc:NITRATE → metacyc:NAD + metacyc:NITRITE + metacyc:WATER in the cell. metacyc:NITRATE-REDUCTASE-NADH-RXN, no gene assigned.
- metacyc:DUTP + metacyc:WATER → metacyc:DUMP + metacyc:PROTON + metacyc:PPI in the cell. metacyc:DUTP-PYROP-RXN, no gene assigned.
- metacyc:GLYCEROL-3P + metacyc:NAD ⇌ metacyc:NADH + metacyc:DIHYDROXY-ACETONE-PHOSPHATE + metacyc:PROTON in the cell. metacyc:1.1.1.8-RXN, no gene assigned.
- metacyc:GAP ⇌ metacyc:DIHYDROXY-ACETONE-PHOSPHATE in the cell. metacyc:TRIOSEPISOMERIZATION-RXN, no gene assigned.
- metacyc:FRUCTOSE-16-DIPHOSPHATE ⇌ metacyc:GAP + metacyc:DIHYDROXY-ACETONE-PHOSPHATE in the cell. metacyc:F16ALDOLASE-RXN, no gene assigned.
- metacyc:Ubiquinones + metacyc:GLYCEROL-3P ⇌ metacyc:Ubiquinols + metacyc:DIHYDROXY-ACETONE-PHOSPHATE in the cell. metacyc:RXN0-5258, no gene assigned.
- metacyc:GLYCEROL-3P + metacyc:UBIQUINONE-8 ⇌ metacyc:CPD-9956 + metacyc:DIHYDROXY-ACETONE-PHOSPHATE in the cell. metacyc:GLYC3PDEHYDROG-RXN, no gene assigned.
- metacyc:NADH-P-OR-NOP + metacyc:PROTON + metacyc:DIHYDROXY-ACETONE-PHOSPHATE → metacyc:NAD-P-OR-NOP + metacyc:GLYCEROL-3P in the cell. metacyc:GLYC3PDEHYDROGBIOSYN-RXN, no gene assigned.
- metacyc:CDPDIACYLGLYCEROL + metacyc:GLYCEROL-3P ⇌ metacyc:L-1-PHOSPHATIDYL-GLYCEROL-P + metacyc:CMP + metacyc:PROTON in the cell. metacyc:PHOSPHAGLYPSYN-RXN, no gene assigned.
- metacyc:Cyclic-3-5-Ribonucleoside-Monophosphates + metacyc:WATER ⇌ metacyc:PROTON + metacyc:Nucleoside-Monophosphates in the cell. metacyc:3.1.4.17-RXN, no gene assigned.
- 2 metacyc:PROTON + 2 metacyc:SUPER-OXIDE → metacyc:OXYGEN-MOLECULE + metacyc:HYDROGEN-PEROXIDE in the cell. metacyc:SUPEROX-DISMUT-RXN, no gene assigned.
- metacyc:ETOH + metacyc:HYDROGEN-PEROXIDE → 2 metacyc:WATER + metacyc:ACETALD in the cell. metacyc:RXN66-1, no gene assigned.
- metacyc:PHENYLETHYLAMINE + metacyc:OXYGEN-MOLECULE + metacyc:WATER → metacyc:PROTON + metacyc:PHENYLACETALDEHYDE + metacyc:AMMONIA + metacyc:HYDROGEN-PEROXIDE in the cell. metacyc:AMINEPHEN-RXN, no gene assigned.
- 2 metacyc:ASCORBATE + 2 metacyc:PROTON + metacyc:HYDROGEN-PEROXIDE → 2 metacyc:CPD-318 + 2 metacyc:WATER in the cell. metacyc:RXN-3521, no gene assigned.
- metacyc:SPERMIDINE + metacyc:OXYGEN-MOLECULE + metacyc:WATER → metacyc:HYDROGEN-PEROXIDE + metacyc:PUTRESCINE + metacyc:CPD-6082 in the cell. metacyc:RXN-12089, no gene assigned.
- metacyc:N1-ACETYLSPERMINE + metacyc:OXYGEN-MOLECULE + metacyc:WATER ⇌ metacyc:CPD-568 + metacyc:CPD-6082 + metacyc:HYDROGEN-PEROXIDE in the cell. metacyc:POLYAMINE-OXIDASE-RXN, no gene assigned.
- metacyc:OXYGEN-MOLECULE + metacyc:WATER + metacyc:CPD-10689 ⇌ metacyc:HYDROGEN-PEROXIDE + metacyc:NORSPERMIDINE + metacyc:CPD-6082 in the cell. metacyc:RXN-10464, no gene assigned.
- metacyc:SARCOSINE + metacyc:OXYGEN-MOLECULE + metacyc:WATER ⇌ metacyc:GLYOX + metacyc:METHYLAMINE + metacyc:HYDROGEN-PEROXIDE in the cell. metacyc:RXN-8673, no gene assigned.
- metacyc:NADH-P-OR-NOP + metacyc:OXYGEN-MOLECULE + metacyc:PROTON ⇌ metacyc:NAD-P-OR-NOP + metacyc:HYDROGEN-PEROXIDE in the cell. metacyc:RXN-10745, no gene assigned.
- 2 metacyc:HYDROGEN-PEROXIDE → metacyc:OXYGEN-MOLECULE + 2 metacyc:WATER in the cell. metacyc:CATAL-RXN, no gene assigned.
- metacyc:Mannosyl9-Nacetylglucosaminyl2 + metacyc:WATER ⇌ metacyc:MANNOSE + metacyc:Mannosyl8-Nacetylglucosaminyl2 in the cell. metacyc:3.2.1.113-RXN, no gene assigned.
- metacyc:D-3-HYDROXYACYL-COA ⇌ metacyc:TRANS-D2-ENOYL-COA + metacyc:WATER in the cell. metacyc:RXN-7699, no gene assigned.
- metacyc:CPD-371 + metacyc:NAD + metacyc:WATER → metacyc:CPD-195 + metacyc:NADH + 2 metacyc:PROTON in the cell. metacyc:R222-RXN, no gene assigned.
- metacyc:4-AMINO-4-DEOXYCHORISMATE ⇌ metacyc:P-AMINO-BENZOATE + metacyc:PYRUVATE + metacyc:PROTON in the cell. metacyc:ADCLY-RXN, no gene assigned.
- metacyc:OXYGEN-MOLECULE + metacyc:NADPH + metacyc:PROTON + metacyc:FERULIC-ACID → metacyc:NADP + metacyc:5-HYDROXY-FERULIC-ACID + metacyc:WATER in the cell. metacyc:RXN-1121, no gene assigned.
- metacyc:S-ADENOSYLMETHIONINE + metacyc:5-HYDROXY-FERULIC-ACID → metacyc:ADENOSYL-HOMO-CYS + metacyc:SINAPATE + metacyc:PROTON in the cell. metacyc:RXN-3422, no gene assigned.
- metacyc:PRPP + 2 metacyc:PROTON + metacyc:QUINOLINATE → metacyc:PPI + metacyc:CARBON-DIOXIDE + metacyc:NICOTINATE_NUCLEOTIDE in the cell. metacyc:QUINOPRIBOTRANS-RXN, no gene assigned.
- metacyc:Demethylmenaquinols + metacyc:S-ADENOSYLMETHIONINE ⇌ metacyc:Menaquinols + metacyc:PROTON + metacyc:ADENOSYL-HOMO-CYS in the cell. metacyc:RXN-11046, no gene assigned.
- metacyc:ATP + 2 metacyc:PROTON + metacyc:CO-A + metacyc:CPD-13689 → metacyc:CPD-13691 + metacyc:AMP + metacyc:PPI in the cell. metacyc:RXN-12702, no gene assigned.
- metacyc:RNASE-II-POLY-A-SUBSTRATE-MRNA ⇌ metacyc:RNASE-II-SUBSTRATE-WITH-NO-POLY-A-TAIL + metacyc:AMP in the cell. metacyc:RXN0-6524, no gene assigned.
- metacyc:App-his-tRNAs + metacyc:GTP ⇌ metacyc:AMP + metacyc:pppGp-his-tRNAs in the cell. metacyc:RXN-12504, no gene assigned.
- metacyc:CYS + metacyc:Carboxyadenylated-MPT-synthases ⇌ metacyc:AMP + metacyc:L-ALPHA-ALANINE + metacyc:Thiocarboxylated-MPT-synthases in the cell. metacyc:RXN-11362, no gene assigned.
- metacyc:L-ALPHA-ALANINE ⇌ metacyc:D-ALANINE in the cell. metacyc:ALARACECAT-RXN, no gene assigned.
- metacyc:L-ALPHA-ALANINE + metacyc:2-KETOGLUTARATE → metacyc:PYRUVATE + metacyc:GLT in the cell. metacyc:RXN-13698, no gene assigned.
- metacyc:CPD-15016 ⇌ metacyc:PYRUVATE + metacyc:GLYOX in the cell. metacyc:RXN-13990, no gene assigned.
- metacyc:WATER + metacyc:CPD-10490 + metacyc:OXYGEN-MOLECULE ⇌ metacyc:GLYOX + metacyc:ETHANAMINE + metacyc:HYDROGEN-PEROXIDE in the cell. metacyc:RXN-8674, no gene assigned.
- metacyc:CPD-13907 + metacyc:HYDROGEN-PEROXIDE → 3 metacyc:PROTON + metacyc:OXALATE + metacyc:L-THREONATE in the cell. metacyc:RXN-12863, no gene assigned.
- metacyc:CHOCOLA_A + metacyc:WATER ⇌ metacyc:CPD-13524 + metacyc:PALMITATE + metacyc:PROTON in the cell. metacyc:3.1.1.64-RXN, no gene assigned.
- metacyc:NADPH + metacyc:OXALACETIC_ACID + metacyc:PROTON → metacyc:MAL + metacyc:NADP in the cell. metacyc:MALATE-DEHYDROGENASE-NADP+-RXN, no gene assigned.
- metacyc:CPD-13611 + metacyc:NADP ⇌ metacyc:CPD-13610 + metacyc:PROTON + metacyc:NADPH in the cell. metacyc:RXN-12642, no gene assigned.
- metacyc:S-ADENOSYLMETHIONINE + metacyc:CPD-12116 ⇌ metacyc:ADENOSYL-HOMO-CYS + metacyc:PROTON + metacyc:CPD-12124 in the cell. metacyc:RXN-9220, no gene assigned.
- metacyc:L-ASPARTATE-SEMIALDEHYDE + metacyc:PYRUVATE ⇌ metacyc:PROTON + metacyc:CPD-14443 + metacyc:WATER in the cell. metacyc:DIHYDRODIPICSYN-RXN, no gene assigned.
- metacyc:URACIL + metacyc:RIBOSE-5P ⇌ metacyc:WATER + metacyc:PSEUDOURIDINE-5-P in the cell. metacyc:RXN0-5398, no gene assigned.
- metacyc:IMP + metacyc:WATER → metacyc:INOSINE + metacyc:Pi in the cell. metacyc:RXN-7607, no gene assigned.
- metacyc:PHOSPHATIDYLINOSITOL-345-TRIPHOSPHATE + metacyc:WATER → metacyc:Pi + metacyc:PHOSPHATIDYL-MYO-INOSITOL-45-BISPHOSPHA in the cell. metacyc:3.1.3.67-RXN, no gene assigned.
- metacyc:PHOSPHATIDYL-MYO-INOSITOL-45-BISPHOSPHA + metacyc:ATP → metacyc:PHOSPHATIDYLINOSITOL-345-TRIPHOSPHATE + metacyc:PROTON + metacyc:ADP in the cell. metacyc:2.7.1.153-RXN, no gene assigned.
- metacyc:GLN + metacyc:2-KETOGLUTARATE + metacyc:NADH + metacyc:PROTON → 2 metacyc:GLT + metacyc:NAD in the cell. metacyc:GLUTAMATE-SYNTHASE-NADH-RXN, no gene assigned.
- metacyc:ATP + metacyc:NAD → metacyc:ADP + metacyc:NADP + metacyc:PROTON in the cell. metacyc:NAD-KIN-RXN, no gene assigned.
- metacyc:ETR-Quinones + metacyc:NADPH + metacyc:PROTON → metacyc:ETR-Quinols + metacyc:NADP in the cell. metacyc:RXN0-271, no gene assigned.
- metacyc:CPD-13524 + metacyc:NADP ⇌ metacyc:RETINAL + metacyc:PROTON + metacyc:NADPH in the cell. metacyc:RXN-10841, no gene assigned.
- metacyc:GLY + 2 metacyc:S-ADENOSYLMETHIONINE ⇌ 2 metacyc:ADENOSYL-HOMO-CYS + metacyc:DIMETHYL-GLYCINE + 2 metacyc:PROTON in the cell. metacyc:RXN-13404, no gene assigned.
- metacyc:S-ADENOSYLMETHIONINE + metacyc:DIMETHYL-GLYCINE → metacyc:ADENOSYL-HOMO-CYS + metacyc:PROTON + metacyc:BETAINE in the cell. metacyc:RXN-9680, no gene assigned.
- 2 metacyc:PROTON → 2 metacyc:PROTON in the cell. metacyc:TRANS-RXN-218, no gene assigned.
- metacyc:GMP + metacyc:NADPH + metacyc:PROTON → metacyc:IMP + metacyc:NADP + metacyc:AMMONIA in the cell. metacyc:GMP-REDUCT-RXN, no gene assigned.
- metacyc:CPD-13613 + metacyc:NADP ⇌ metacyc:DEHYDROSPHINGANINE + metacyc:PROTON + metacyc:NADPH in the cell. metacyc:RXN-12645, no gene assigned.
- metacyc:ALLYSINE ⇌ metacyc:WATER + metacyc:CPD-7682 + metacyc:PROTON in the cell. metacyc:RXN-8173, no gene assigned.
- metacyc:URATE + metacyc:OXYGEN-MOLECULE + metacyc:WATER → metacyc:HYDROGEN-PEROXIDE + metacyc:5-HYDROXYISOURATE in the cell. metacyc:URATE-OXIDASE-RXN, no gene assigned.
- metacyc:WATER + metacyc:5-HYDROXYISOURATE → metacyc:CPD-5821 + metacyc:PROTON in the cell. metacyc:3.5.2.17-RXN, no gene assigned.
- metacyc:Dinucleotide-Nucleic-Acid + metacyc:WATER ⇌ 2 metacyc:PROTON + 2 metacyc:Nucleoside-Monophosphates in the cell. metacyc:NUCLEOTIDE-PYROPHOSPHATASE-RXN, no gene assigned.
- metacyc:Ubiquinones + metacyc:NADH + metacyc:PROTON → metacyc:NAD + metacyc:Ubiquinols in the cell. metacyc:RXN0-5330, no gene assigned.
- metacyc:L-3-HYDROXYACYL-COA + metacyc:NAD → metacyc:3-KETOACYL-COA + metacyc:NADH + metacyc:PROTON in the cell. metacyc:OHACYL-COA-DEHYDROG-RXN, no gene assigned.
- metacyc:Primary-Alcohols + metacyc:NAD ⇌ metacyc:Aldehydes + metacyc:PROTON + metacyc:NADH in the cell. metacyc:ALCOHOL-DEHYDROG-GENERIC-RXN, no gene assigned.
- metacyc:UTP + metacyc:N-ACETYL-D-GLUCOSAMINE-1-P + metacyc:PROTON → metacyc:UDP-N-ACETYL-D-GLUCOSAMINE + metacyc:PPI in the cell. metacyc:NAG1P-URIDYLTRANS-RXN, no gene assigned.
- metacyc:UDP-N-ACETYL-D-GLUCOSAMINE + metacyc:ALPHA-D-MANNOSYL-13-R1-BETA-D-MANNOSY ⇌ metacyc:UDP + metacyc:N-ACETYL-BETA-D-GLUCOSAMINYL-12-ALPHA-D + metacyc:PROTON in the cell. metacyc:2.4.1.101-RXN, no gene assigned.
- metacyc:O-SUCCINYL-L-HOMOSERINE + metacyc:HS ⇌ metacyc:HOMO-CYS + metacyc:SUC + metacyc:PROTON in the cell. metacyc:RXN-9384, no gene assigned.
- 2 metacyc:NAD + metacyc:HISTIDINOL + metacyc:WATER ⇌ 2 metacyc:NADH + metacyc:HIS + 3 metacyc:PROTON in the cell. metacyc:RXN-8001, no gene assigned.
- metacyc:CPD-12910 + metacyc:NADPH + metacyc:PROTON → metacyc:EPISTEROL + metacyc:NADP in the cell. metacyc:RXN-11934, no gene assigned.
- metacyc:NADP + metacyc:CPD-308 + metacyc:WATER ⇌ metacyc:ARG + metacyc:NADPH + metacyc:2-KETOGLUTARATE + metacyc:PROTON in the cell. metacyc:1.5.1.19-RXN, no gene assigned.
- metacyc:NADPH + metacyc:PROTON + metacyc:CPD-10586 + metacyc:OXYGEN-MOLECULE → 2 metacyc:WATER + metacyc:CPD-10587 + metacyc:NADP in the cell. metacyc:RXN-9843, no gene assigned.
- metacyc:OXYGEN-MOLECULE + metacyc:NADPH + metacyc:CPD-10587 → metacyc:NADP + metacyc:WATER + metacyc:CPD-1834 in the cell. metacyc:RXN-9844, no gene assigned.
- metacyc:Alpha-D-Mannosides + metacyc:WATER ⇌ metacyc:CPD-13559 + metacyc:RH in the cell. metacyc:3.2.1.24-RXN, no gene assigned.
- metacyc:RH + metacyc:Reduced-Flavoproteins + metacyc:OXYGEN-MOLECULE ⇌ metacyc:Oxidized-Flavoproteins + metacyc:Alcohols + metacyc:WATER in the cell. metacyc:UNSPECIFIC-MONOOXYGENASE-RXN, no gene assigned.
- 2 metacyc:PROT-CYS + metacyc:Alkyl-Hydro-Peroxides ⇌ metacyc:Protein-Disulfides + metacyc:Alcohols + metacyc:WATER in the cell. metacyc:1.11.1.15-RXN, no gene assigned.
- metacyc:XANTHOSINE-5-PHOSPHATE + metacyc:WATER → metacyc:XANTHOSINE + metacyc:Pi in the cell. metacyc:XMPXAN-RXN, no gene assigned.
- metacyc:E-PHENYLITACONYL-COA + metacyc:WATER → metacyc:CARBOXYMETHYL-HYDROXYPHENYLPROPCOA in the cell. metacyc:RXN-902, no gene assigned.
- metacyc:PHOSPHATIDYLCHOLINE + metacyc:WATER → metacyc:L-PHOSPHATIDATE + metacyc:PROTON + metacyc:CHOLINE in the cell. metacyc:PHOSCHOL-RXN, no gene assigned.
- metacyc:Acceptor + metacyc:CHOLINE ⇌ metacyc:Donor-H2 + metacyc:BETAINE_ALDEHYDE in the cell. metacyc:CHD-RXN, no gene assigned.
- metacyc:Donor-H2 + metacyc:CPD-8121 + metacyc:OXYGEN-MOLECULE → metacyc:Acceptor + 2 metacyc:WATER + metacyc:5Z8Z11Z14Z17Z-EICOSAPENTAENOATE in the cell. metacyc:RXN-8350, no gene assigned.
- metacyc:Primary-Amines + metacyc:OXYGEN-MOLECULE + metacyc:WATER → metacyc:HYDROGEN-PEROXIDE + metacyc:Aldehydes + metacyc:AMMONIA in the cell. metacyc:RXN-9597, no gene assigned.
- metacyc:OXYGEN-MOLECULE + metacyc:WATER + metacyc:S-PRENYL-L-CYSTEINE ⇌ metacyc:HYDROGEN-PEROXIDE + metacyc:CYS + metacyc:PRENAL in the cell. metacyc:1.8.3.5-RXN, no gene assigned.
- metacyc:METOH + metacyc:HYDROGEN-PEROXIDE ⇌ metacyc:FORMALDEHYDE + 2 metacyc:WATER in the cell. metacyc:RXN-14189, no gene assigned.
- metacyc:WATER + metacyc:CPD-13913 → metacyc:CPD-13912 + metacyc:PROTON in the cell. metacyc:RXN-12871, no gene assigned.
- metacyc:NAD + metacyc:L-DELTA1-PYRROLINE_5-CARBOXYLATE + 2 metacyc:WATER ⇌ metacyc:GLT + metacyc:NADH + metacyc:PROTON in the cell. metacyc:PYRROLINECARBDEHYDROG-RXN, no gene assigned.
- metacyc:TRANS-2-HEXENAL + metacyc:PROTON + metacyc:NADPH → metacyc:TRANS-2-HEXENOL + metacyc:NADP in the cell. metacyc:RXN-12299, no gene assigned.
- metacyc:NAD + metacyc:NADPH ⇌ metacyc:NADH + metacyc:NADP in the cell. metacyc:1.6.1.2-RXN, no gene assigned.
- metacyc:CPD-12907 + metacyc:OXYGEN-MOLECULE + metacyc:NADH + metacyc:FERRICYTOCHROME-B5 → metacyc:CPD-12908 + metacyc:FERROCYTOCHROME-B5 + 2 metacyc:WATER + metacyc:NAD in the cell. metacyc:RXN-11931, no gene assigned.
- metacyc:PARATHION + metacyc:WATER → metacyc:P-NITROPHENOL + 2 metacyc:PROTON + metacyc:DIETHYLTHIOPHOSPHATE in the cell. metacyc:ARYLDIALKYL-PHOSPHATASE-RXN, no gene assigned.
- metacyc:AMINO-PARATHION + metacyc:WATER ⇌ metacyc:CPD-259 + metacyc:PROTON + metacyc:DIETHYLTHIOPHOSPHATE in the cell. metacyc:AMINOPARATHION-PHOSPHATASE-RXN, no gene assigned.